ModelSEED biochemistry: compounds

an organic disulfide (cpd39847): formula R2S2, charge 0; SMILES *SS*; synonyms disulfides; organic disulfides; ChEBI 35489; reaction: O2 + 2 Thiol + L-cysteinyl-[sulfatase] <=> H2O + H+ + H2S + an organic disulfide + 3-oxo-L-alanyl-[sulfatase] (rxn53087)
a propanoate ester (cpd39848): formula C3H5O2R, charge 0; SMILES *OC(=O)CC; synonyms propanoate ester; propanoate esters; ChEBI 36243; reaction: H2O + a propanoate ester <=> Alcohol + H+ + Propionate (rxn52633)
5beta-androstane-3alpha,17beta-diol (cpd39854): formula C19H32O2, charge 0; SMILES C[C@]12CC[C@@H](O)C[C@H]1CC[C@@H]1[C@@H]2CC[C@]2(C)[C@@H](O)CC[C@@H]12; InChIKey CBMYJHIOYJEBSB-GCXXXECGSA-N; synonyms (3alpha,5beta,17beta)-androstane-3,17-diol; 3alpha,17beta-dihydroxyetiocholane; ChEBI 36714; reaction: NADPH + H+ + 5beta-Dihydrotestosterone <=> NADP + 5beta-androstane-3alpha,17beta-diol (rxn56648)
5beta-androstane-3beta,17beta-diol (cpd39855): formula C19H32O2, charge 0; SMILES C[C@]12CC[C@H](O)C[C@H]1CC[C@@H]1[C@@H]2CC[C@]2(C)[C@@H](O)CC[C@@H]12; InChIKey CBMYJHIOYJEBSB-VXZRPZIYSA-N; synonyms (3beta,5beta,17beta)-androstane-3,17-diol; ChEBI 36715; reaction: NADPH + H+ + 5beta-Dihydrotestosterone <=> NADP + 5beta-androstane-3beta,17beta-diol (rxn56645)
(20R)-20-hydroxypregn-4-en-3-one (cpd39856): formula C21H32O2, charge 0; SMILES C[C@@H](O)[C@H]1CC[C@H]2[C@@H]3CC=C4CC(=O)CC[C@]4(C)[C@H]3CC[C@]12C; InChIKey IYSPOGZRUUAITO-SJOKZOANSA-N; synonyms 20beta-dihydroprogesterone; 20beta-hydroxy-4-pregnen-3-one; 20beta-hydroxypregn-4-en-3-one; ChEBI 36729; reaction: NAD + (20R)-20-hydroxypregn-4-en-3-one <=> NADH + H+ + Progesterone (rxn52200)
(2R)-octan-2-ol (cpd39857): formula C8H18O, charge 0; SMILES CCCCCC[C@@H](C)O; InChIKey SJWFXCIHNDVPSH-MRVPVSSYSA-N; synonyms (2R)-2-octanol; (R)-(-)-2-octanol; (R)-2-octanol; l-octan-2-ol; ChEBI 37871; reaction: NADPH + H+ + 2-octanone <=> NADP + (2R)-octan-2-ol (rxn56473)
(1R,2R)-1,2-dihydronaphthalene-1,2-diol (cpd39858): formula C10H10O2, charge 0; SMILES O[C@@H]1C=Cc2ccccc2[C@H]1O; InChIKey QPUHWUSUBHNZCG-NXEZZACHSA-N; ChEBI 38140; reaction: NADP + (1R,2R)-1,2-dihydronaphthalene-1,2-diol => NADPH + H+ + 1,2-Naphthalenediol (rxn55817)
5-fluorocytidine (cpd39859): formula C9H12FN3O5, charge 0; SMILES Nc1nc(=O)n([C@@H]2O[C@H](CO)[C@@H](O)[C@H]2O)cc1F; InChIKey STRZQWQNZQMHQR-UAKXSSHOSA-N; ChEBI 38190; reaction: ATP + 5-fluorocytidine <=> ADP + H+ + 5-fluorocytidine 5'-phosphate (rxn55579)
decanamide (cpd39860): formula C10H21NO, charge 0; SMILES CCCCCCCCCC(N)=O; InChIKey TUTWLYPCGCUWQI-UHFFFAOYSA-N; synonyms capramide; decan-1-amide; decanoic acid amide; decylamide; n-decanamide; ChEBI 38833; reaction: N-decanoyl-(2S)-hydroxyglycine <=> Glyoxalate + decanamide (rxn54510)
oxidized dithiothreitol (cpd39862): formula C4H8O2S2, charge 0; SMILES O[C@@H]1CSSC[C@H]1O; InChIKey YPGMOWHXEQDBBV-QWWZWVQMSA-N; synonyms (4S,5S)-1,2-dithiane-4,5-diol; ChEBI 41837; reaction: 3-Hydroxy-vitamin K + oxidized dithiothreitol <=> Vitamin K1 oxide + 1,4-dithiothreitol (rxn49420)
1,2-dioctadecanoyl-sn-glycerol (cpd39863): formula C39H76O5, charge 0; SMILES CCCCCCCCCCCCCCCCCC(=O)OC[C@H](CO)OC(=O)CCCCCCCCCCCCCCCCC; InChIKey UHUSDOQQWJGJQS-QNGWXLTQSA-N; synonyms (-)-(S)-Glycerin-1,2-distearat; (2S)-1,2-bis-O-stearylglycerol; (2S)-3-hydroxypropane-1,2-diyl dioctadecanoate; (2S)-3-hydroxypropane-1,2-diyl distearoate; (S)-(-)-1,2-distearoyl-sn-glycerol; (S)-1,2-dioctadecanoylglycerol; (S)-1,2-distearoylglycerol; (S)-2,3-bis-stearoyloxy-propan-1-ol; ChEBI 41847; reaction: H2O + distearoyl phosphatidate => Phosphate + 1,2-dioctadecanoyl-sn-glycerol (rxn50175)
peracetic acid (cpd39866): formula C2H4O3, charge 0; SMILES CC(=O)OO; InChIKey KFSLWBXXFJQRDL-UHFFFAOYSA-N; synonyms Acecide; Desoxon 1; Estosteril; Osbon AC; Proxitane 4002; acetic peroxide; acetyl hydroperoxide; acide peracetique; ChEBI 42530; reaction: H2O2 + Acetate + H+ => H2O + peracetic acid (rxn56520)
1-phenylpropan-1-one (cpd39868): formula C9H10O, charge 0; SMILES CCC(=O)c1ccccc1; InChIKey KRIOVPPHQSLHCZ-UHFFFAOYSA-N; synonyms 1-Phenyl-1-propanone; 1-Phenyl-propan-1-one; Ethyl phenyl ketone; Phenyl ethyl ketone; Propionphenone; Propionylbenzene; ethyl phenyl ketone; propionylbenzene; MetaCyc CPD-23551; ChEBI 425902; reaction: Pyruvate + 1-phenylpropylamine <=> L-Alanine + 1-phenylpropan-1-one (rxn55653)
N(pros)-methyl-L-histidine residue (cpd39871): formula C7H10N3OR2, charge 1; SMILES *[NH2+][C@@H](Cc1cncn1C)C(*)=O; synonyms 3'-methyl-L-histidine; N1-METHYLATED HISTIDINE; ChEBI 43903
pyridine 3-methanol (cpd39873): formula C6H7NO, charge 0; SMILES OCc1cccnc1; InChIKey MVQVNTPHUGQQHK-UHFFFAOYSA-N; synonyms 3-(hydroxymethyl)pyridine; 3-picolyl alcohol; 3-pyridinemethanol; 3-pyridinylcarbinol; 3-pyridinylmethanol; 3-pyridylcarbinol; 3-pyridylmethanol; beta-picolyl alcohol; ChEBI 45213; reaction: NADP + pyridine 3-methanol <=> NADPH + H+ + Nicotinaldehyde (rxn54548)
trioctadecanoylglycerol (cpd39875): formula C57H110O6, charge 0; SMILES CCCCCCCCCCCCCCCCCC(=O)OCC(COC(=O)CCCCCCCCCCCCCCCCC)OC(=O)CCCCCCCCCCCCCCCCC; InChIKey DCXXMTOCNZCJGO-UHFFFAOYSA-N; synonyms 2,3-di(octadecanoyloxy)propyl octadecanoate; Stearic acid triglycerin ester; TG(18:0/18:0/18:0); Trioctadecanoin; glycerol tristearate; glyceryl tristearate; propane-1,2,3-triyl trioctadecanoate; stearic triglyceride; MetaCyc CPD-21831; ChEBI 45956; reaction: H2O + trioctadecanoylglycerol => H+ + ocdca + 2,3-dioctadecanoyl-sn-glycerol (rxn51217)
(23S)-23,25-dihydroxycalciol (cpd39878): formula C27H44O3, charge 0; SMILES C=C1CC[C@H](O)C/C1=C/C=C1\CCC[C@]2(C)[C@@H]([C@H](C)C[C@H](O)CC(C)(C)O)CC[C@@H]12; InChIKey JVBPQHSRTHJMLM-WTHMTOCBSA-N; synonyms (23S)-23,25-dihydroxycholecalciferol; (23S)-23,25-dihydroxyvitamin D3; (3S,5Z,7E,23S)-9,10-secocholesta-5,7,10-triene-3,23,25-triol; 23S,25(OH)2D3; 23S,25-dihydroxycholecalciferol; 23S,25-dihydroxyvitamin D3; ChEBI 47214; reaction: O2 + 2 H+ + Calcidiol + 2 Reduced adrenodoxin <=> H2O + 2 Oxidized adrenodoxin + (23S)-23,25-dihydroxycalciol (rxn52322)
(1S)-1,23,25-trihydroxy-24-oxocalciol (cpd39885): formula C27H42O5, charge 0; SMILES C=C1/C(=C\C=C2/CCC[C@]3(C)[C@@H]([C@H](C)CC(O)C(=O)C(C)(C)O)CC[C@@H]23)C[C@@H](O)C[C@@H]1O; InChIKey ARRIBDAUGOLZSJ-QEEPAQDXSA-N; synonyms 1,23,25-Tov; 1,23,25-Trihydroxy-24-oxo-vitamin D3; 1,23,25-Trihydroxy-24-oxocholecalciferol; 24-oxo-1alpha,23,25(OH)3D3; 24-oxo-1alpha,23,25-trihydroxyvitamin D3; 24-oxo-23-hydroxycalcitriol; ChEBI 47813; reaction: O2 + 2 H+ + 2 Reduced adrenodoxin + (1S)-1,25-dihydroxy-24-oxocalciol <=> H2O + 2 Oxidized adrenodoxin + (1S)-1,23,25-trihydroxy-24-oxocalciol (rxn49657)
(1S)-1,23-dihydroxy-24,25,26,27-tetranorcalciol (cpd39886): formula C23H36O3, charge 0; SMILES C=C1/C(=C\C=C2/CCC[C@]3(C)[C@@H]([C@H](C)CCO)CC[C@@H]23)C[C@@H](O)C[C@@H]1O; InChIKey QKSLGXKBRJBRQD-NKLFQLIUSA-N; synonyms (1S,3R,5Z,7E)-24-nor-9,10-secochola-5,7,10(19)-triene-1,3,23-triol; 1,23-Dihydroxy-24,25,26,27-tetranorvitamin D3; 1,23-Dtnv-D3; 1alpha,23-dihydroxy-24,25,26,27-tetranorcholecalciferol; 1alpha,23-dihydroxy-24,25,26,27-tetranorvitamin D3; 24,25,26,27-tetranor-1,23(OH)2D3; 24,25,26,27-tetranor-1alpha,23-dihydroxyvitamin D3; tetranor 1alpha,23(OH)2D3; ChEBI 47818; reaction: O2 + 2 H+ + 2 Reduced adrenodoxin + (1S)-1,23-dihydroxy-24,25,26,27-tetranorcalciol <=> 2 H2O + 2 Oxidized adrenodoxin + (1S)-1-hydroxy-23-oxo-24,25,26,27-tetranorcalciol (rxn49658)
quinolin-5-ol (cpd39891): formula C9H7NO, charge 0; SMILES Oc1cccc2ncccc12; InChIKey GYESAYHWISMZOK-UHFFFAOYSA-N; synonyms 5-Chinolinol; 5-Hydroxyquinoline; 5-Quinolinol; ChEBI 48993; reaction: H2O + Sulfur-Acceptors + quinolin-5-ol <=> 2 H+ + Donor-H2 + 5-hydroxyquinolin-2(1H)-one (rxn49717)
5-hydroxyquinolin-2(1H)-one (cpd39892): formula C9H7NO2, charge 0; SMILES O=c1ccc2c(O)cccc2[nH]1; InChIKey XOXGLLQTNQBDKL-UHFFFAOYSA-N; synonyms 5-hydroxy-2-quinolone; ChEBI 48995; reaction: H2O + Sulfur-Acceptors + quinolin-5-ol <=> 2 H+ + Donor-H2 + 5-hydroxyquinolin-2(1H)-one (rxn49717)
2,3-didecanoyl-sn-glycerol (cpd39894): formula C23H44O5, charge 0; SMILES CCCCCCCCCC(=O)OC[C@@H](CO)OC(=O)CCCCCCCCC; InChIKey GNSDEDOVXZDMKM-OAQYLSRUSA-N; synonyms (2R)-3-hydroxypropane-1,2-diyl didecanoate; ChEBI 49181; reaction: H2O + tridecanoylglycerol => H+ + Decanoate + 2,3-didecanoyl-sn-glycerol (rxn51213)
(+)-guaia-6,9-diene (cpd39896): formula C15H24, charge 0; SMILES CC1=CCC(C(C)C)=C[C@H]2[C@@H](C)CC[C@@H]12; InChIKey RCMUGHFHXFHKNW-QEJZJMRPSA-N; synonyms (1S,3aR,8aR)-1,4-dimethyl-7-(propan-2-yl)-1,2,3,3a,6,8a-hexahydroazulene; (1S,3aR,8aR)-7-isopropyl-1,4-dimethyl-1,2,3,3a,6,8a-hexahydroazulene; ChEBI 49204; reaction: Farnesyldiphosphate => PPi + (+)-guaia-6,9-diene (rxn49684)
(E,R)-alpha-bisabolene (cpd39898): formula C15H24, charge 0; SMILES CC(C)=CC/C=C(\C)[C@H]1CC=C(C)CC1; InChIKey YHBUQBJHSRGZNF-LULHVWEPSA-N; synonyms (1R,9E)-bisabola-4,7(11),9-triene; (4R)-4-[(1E)-1,5-dimethylhexa-1,4-dien-1-yl]-1-methylcyclohexene; ChEBI 49243; reaction: Farnesyldiphosphate => PPi + (E,R)-alpha-bisabolene (rxn49683)
gamma-humulene (cpd39900): formula C15H24, charge 0; SMILES C=C1C=CC(C)(C)CCCC(C)=CCC1; InChIKey FNXUOGPQAOCFKU-UHFFFAOYSA-N; synonyms 1,8,8-trimethyl-5-methylenecycloundeca-1,6-diene; 1,8,8-trimethyl-5-methylidenecycloundeca-1,6-diene; gamma-Humulen; humula-1(11),4(13),5-triene; ChEBI 49290; reaction: Farnesyldiphosphate => PPi + gamma-humulene (rxn49686)
alpha-thujene (cpd39901): formula C10H16, charge 0; SMILES CC1=CCC2(C(C)C)CC12; InChIKey KQAZVFVOEIRWHN-UHFFFAOYSA-N; synonyms 2-methyl-5-(1-methylethyl)-bicyclo[3.1.0]hex-2-ene; 2-methyl-5-(propan-2-yl)bicyclo[3.1.0]hex-2-ene; 5-isopropyl-2-methylbicyclo[3.1.0]hex-2-ene; alpha-Thujen; alpha-thuiene; origanene; ChEBI 50031; reaction: Geranyldiphosphate => PPi + alpha-thujene (rxn56568)
L-cystine residue (cpd39903): formula C6H10N2O2R4S2, charge 2; SMILES *[NH2+][C@@H](CSSC[C@H]([NH2+]*)C(*)=O)C(*)=O; ChEBI 50058
isopiperitenone (cpd39904): formula C10H14O, charge 0; SMILES CC1=CC(=O)C(=C(C)C)CC1; InChIKey HKZQJZIFODOLFR-UHFFFAOYSA-N; synonyms 3-methyl-6-(1-methylethenyl)-2-cyclohexen-1-one; 3-methyl-6-(prop-1-en-2-yl)cyclohex-2-en-1-one; 6-isopropenyl-3-methyl-2-cyclohexen-1-one; Isopiperitenon; p-mentha-1,8-dien-3-one; ChEBI 50110; reaction: isopiperitenone => Piperitenone (rxn49417)
(R)-lavandulol (cpd39905): formula C10H18O, charge 0; SMILES C=C(C)[C@H](CO)CC=C(C)C; InChIKey CZVXBFUKBZRMKR-JTQLQIEISA-N; synonyms (-)-2-isopropenyl-5-methyl-4-hexen-1-ol; (-)-lavandulol; (2R)-5-methyl-2-(1-methylethenyl)hex-4-en-1-ol; (2R)-5-methyl-2-(prop-1-en-2-yl)hex-4-en-1-ol; (R)-(-)-lavandulol; (R)-5-methyl-2-(1-methylethenyl)-4-hexen-1-ol; ChEBI 50283; reaction: H2O + Lavandulyl diphosphate => PPi + (R)-lavandulol (rxn54913)
a butanoate ester (cpd39906): formula C4H7O2R, charge 0; SMILES *OC(=O)CCC; synonyms butanoate ester; butanoate esters; butyrate ester; butyrate esters; n-butanoate ester; n-butyrate ester; ChEBI 50477; reaction: H2O + a butanoate ester <=> Alcohol + H+ + Butyrate (rxn52451)
pentanoate ester (cpd39908): formula C5H9O2R, charge 0; SMILES *OC(=O)CCCC; synonyms pentanoate esters; valerate ester; valerate esters; ChEBI 50871; reaction: H2O + pentanoate ester <=> Alcohol + H+ + Valerate (rxn52622)
a 12'-apo-carotenal (cpd39909): formula C14H17OR, charge 0; SMILES */C(C)=C/C=C/C(C)=C/C=C/C=C(\C)C=O; ChEBI 51972; reaction: O2 + a 9-cis-epoxycarotenoid <=> Xanthoxin + a 12'-apo-carotenal (rxn49537)
a 9-cis-epoxycarotenoid (cpd39910): formula C29H39O2R, charge 0; SMILES */C(C)=C/C=C/C(C)=C/C=C/C=C(C)/C=C/C=C(C)\C=C\[C@@]12O[C@]1(C)C[C@@H](O)CC2(C)C; ChEBI 51973; reaction: O2 + a 9-cis-epoxycarotenoid <=> Xanthoxin + a 12'-apo-carotenal (rxn49537)
an 8-hydroxyfurocoumarin (cpd39911): formula C11HO4R5, charge 0; SMILES *c1oc2c(O)c3oc(=O)c(*)c(*)c3c(*)c2c1*; synonyms 8-hydroxyfuranocoumarins; 8-hydroxyfurocoumarins; ChEBI 52025; reaction: S-Adenosyl-L-methionine + an 8-hydroxyfurocoumarin <=> S-Adenosyl-homocysteine + H+ + an 8-methoxyfurocoumarin (rxn49397)